Clinical and Molecular Implications of Osteopontin in Heart Failure
Clinical and Molecular Implications of Osteopontin in Heart Failure. Argen Mamazhakypov, et al. Curr Issues Mol Biol. 2022 Aug;44(8):3573-3597. PMC9406846, F2

Osteopontin signaling in cardiomyocytes. Various factors such as endothelin-1 (ET-1), norepinephrine (NE), sodium-hydrogen exchanger isoform-1 (NHE-1), reactive oxygen species (ROS), dexamethasone (DEX), and aldosterone (Aldo) upregulate osteopontin (OPN) in cardiomyocytes. In turn, osteopontin regulates several processes in cardiomyocytes via modulating certain signaling pathways. These pathways include induction of hypertrophic genes expression via integrin- and CD44-mediated signaling pathways, cardiomyocyte hypertrophy and diastolic dysfunction via blocking mitochondrial protein oxoglutarate dehydrogenase-like (OGDHL), and cardiomyocyte apoptosis via mitochondrial apoptosis signaling pathway, attenuation of the beneficial effects of adrenergic signaling by directly binding and blocking G-α subunit of the adrenergic receptors. The overall effect of osteopontin signaling in cardiomyocytes results in cardiomyocyte hypertrophy, cardiomyocyte apoptosis, and cardiomyocyte mitochondrial dysfunction.

Possible Homo sapiens genes, matched automatically to the figure's text: TF, CD44, OGDHL
